Proposed biosynthetic pathway for toxoflavin
Heteroatom–Heteroatom Bond Formation in Natural Product Biosynthesis. Abraham J. Waldman, et al. Chem Rev. ;117(8):5784-5863. PMC5534343, S49
